ergothioneine biosynthesis I (bacteria)

7 reactions in ModelSEED biochemistry, ordered through shared intermediates.

1. S-adenosyl-L-methionine:L-histidine Nalpha-methyltransferase (rxn14097): 3 S-Adenosyl-L-methionine + L-Histidine <=> 3 S-Adenosyl-homocysteine + 3 H+ + Hercynine. EC 2.1.1.44
2. unnamed reaction (rxn47962): O2 + gamma-Glutamylcysteine + Hercynine => H2O + S-(hercyn-2-yl)-gamma-L-glutamyl-L-cysteine S-oxide. EC 1.14.99.50
3. unnamed reaction (rxn43215): H2O + S-(hercyn-2-yl)-gamma-L-glutamyl-L-cysteine S-oxide <=> L-Glutamate + S-(hercyn-2-yl)-L-cysteine S-oxide. EC 3.5.1.118
4. L-glutamate:L-cysteine gamma-ligase (ADP-forming) (rxn00646): ATP + L-Glutamate + L-Cysteine => ADP + Phosphate + H+ + gamma-Glutamylcysteine. EC 6.3.2.2
5. unnamed reaction (rxn43232): Donor-H2 + 2-(hydroxysulfanyl)hercynine <=> H2O + Ergothioneine + Acceptor
6. unnamed reaction (rxn43557): ergothioneine (thione form) <=> Ergothioneine. dG'0 0.0 +/- 0.0 kcal/mol (eQuilibrator)
7. unnamed reaction (rxn45907): NH3 + Pyruvate + 2-(hydroxysulfanyl)hercynine => H2O + H+ + S-(hercyn-2-yl)-L-cysteine S-oxide

Classes: Ergothioneine Biosynthesis; Secondary Metabolite Biosynthesis